Pathway: coenzyme A biosynthesis
Organism: Escherichia coli O8 (strain IAI1)

Class: Cofactor biosynthesis

Sub-pathway: CoA from (R)-pantothenate
Step 1 of 5: Pantothenate kinase, gene coaA (ECIAI1_4191), UniProt B7M726, EC 2.7.1.33
  (R)-pantothenate + ATP = (R)-4'-phosphopantothenate + ADP + H(+) [RHEA:16373]
  Location: Cytoplasm
  Evidence for the pathway: by sequence model
Step 4 of 5: Phosphopantetheine adenylyltransferase, gene coaD (ECIAI1_3804), UniProt B7M4B8, EC 2.7.7.3
  (R)-4'-phosphopantetheine + ATP + H(+) = 3'-dephospho-CoA + diphosphate [RHEA:19801]
  Cofactors: Mg(2+)
  Location: Cytoplasm
  Evidence for the pathway: by sequence model
